Vstm4 (MGI:MGI:2444633)
GO-CAM causal activity model. Organism: Mus musculus.

Annotated activities:
- Vstm4 acts causally upstream of or within vasodilation [mutant phenotype: PMID 31698979]
- Vstm4 acts causally upstream of or within vasodilation (occurs in retinal artery) [direct assay: PMID 31698979]
- Vstm4 acts causally upstream of or within vasodilation (occurs in EMPA:19160) [direct assay: PMID 31698979]
- Vstm4 acts causally upstream of or within endothelial cell migration [direct assay: PMID 31698979]
- Vstm4 acts causally upstream of or within sprouting angiogenesis [direct assay: PMID 31698979]
- Vstm4 acts causally upstream of or within retina vasculature development in camera-type eye [direct assay: PMID 31698979]
- Vstm4 acts causally upstream of or within retina blood vessel maintenance [mutant phenotype: PMID 31698979]
- Vstm4 acts causally upstream of or within endothelial cell proliferation [mutant phenotype: PMID 31698979]
- Vstm4 has protein binding; input Kdr [physical interaction: PMID 25698653]